A human disease entry

Pathogens
* Loa loa

The disease described above: Loiasis
KEGG disease H01104
Category: Parasitic infectious disease

Loiasis is an infection with Loa loa, a filarial parasite found in central Africa transmitted by Chrysops fly bites. Loiasis is often asymptomatic.

Parent group
* Filariasis

Classification
* Human diseases in ICD-11 classification > 01 Certain infectious or parasitic diseases > Parasitic diseases > Helminthiases > Diseases due to nematodes > 1F66  Filariasis
* Genome-based classification of infectious diseases > Parasitic infections (animals) > Infections caused by nematodes

Comment
* Vector: Mango flies (Chrysops dimidiata, C. silacea, and C. langi)

Cross-references
* ICD-11: 1F66.0
* MeSH: D008118

References
* Hoerauf A et al. Filariasis in Africa--treatment challenges and prospects. Clin Microbiol Infect 17:977-85 (2011) doi:10.1111/j.1469-0691.2011.03586.x
* Bockarie MJ and Deb RM. Elimination of lymphatic filariasis: do we have the drugs to complete the job? Curr Opin Infect Dis 23:617-20 (2010) doi:10.1097/QCO.0b013e32833fdee5
* Padgett JJ and Jacobsen KH. Loiasis: African eye worm. Trans R Soc Trop Med Hyg 102:983-9 (2008) doi:10.1016/j.trstmh.2008.03.022
* Boussinesq M. Loiasis. Ann Trop Med Parasitol 100:715-31 (2006) doi:10.1179/136485906X112194
